Pathway: 7-cyano-7-deazaguanine biosynthesis
Organism: Solidesulfovibrio magneticus (strain ATCC 700980 / DSM 13731 / RS-1) (Desulfovibrio magneticus)

Class: Purine metabolism

Member: 7-cyano-7-deazaguanine synthase, gene queC (DMR_16830), UniProt C4XPJ3, EC 6.3.4.20
  7-carboxy-7-carbaguanine + NH4(+) + 2 ATP => 7-cyano-7-carbaguanine + 2 AMP + 2 diphosphate + 2 H(+) [RHEA:27982]
  7-carboxy-7-carbaguanine + ATP + H(+) => 7-carboxyadenylyl-7-carbaguanine + diphosphate [RHEA:85175]
  7-carboxyadenylyl-7-carbaguanine + NH4(+) => 7-amido-7-carbaguanine + AMP + 2 H(+) [RHEA:85179]
  7-amido-7-carbaguanine + ATP => 7-iminomethyladenylyl-7-carbaguanine + diphosphate [RHEA:85183]
  7-iminomethyladenylyl-7-carbaguanine => 7-cyano-7-carbaguanine + AMP + H(+) [RHEA:85187]
  Cofactors: Zn(2+)
  Function: Catalyzes the ATP-dependent conversion of 7-carboxy-7-deazaguanine (CDG) to 7-cyano-7-deazaguanine (preQ(0)).
  Evidence for the pathway: by sequence model
